Pathway figure: Gut microbiota circadian rhythms: a key regulator of immunometabolic homeostasis
Paper: Gut microbiota circadian rhythms: a key regulator of immunometabolic homeostasis. Zitong Zhao, et al. Acta Biochim Biophys Sin (Shanghai). 2026 Jan 25;58(1). PMC12862605, F0
Text mining of the figure suggests these Homo sapiens genes: NFIL3, HDAC3, MYD88, STAT3, NLRP6

Caption: Microbiota-regulated circadian immunometabolic mechanisms in the gutThis schematic illustrates the key pathways through which the gut microbiota influences host immunometabolic processes in a circadian manner. The intestinal epithelial layer serves as a central interface, integrating microbial signals into rhythmic host responses. Pathway A: microbial LPS signals through the TLRs-MYD88 pathway to activate the circadian regulator REV-ERBα in the nucleus, REV-ERBα then recruits HDAC3-NCoR complex to periodically silence genes involved in lipid metabolism. Pathway B: microbial stimulation through the TLRs-MYD88 pathway to induces IL-22 production via the DC-ILC3 axis, activating epithelial STAT3, which suppresses REV-ERBα and promotes NFIL3 expression, further coordinating the rhythm of lipid metabolism and immune cell. Immune barrier: bacteria and their products rhythmically bind to epithelial TLRs, driving the rhythmic expression of antimicrobial peptides(AMPs). The microbiota can induce circadian rhythmic expression of MHC class II molecules in small intestinal epithelial cells (SIECs), driving periodic proliferation of intestinal epithelial lymphocytes (IELs). Immune cell regulation: NFIL3 modulates Th17/Treg differentiation. Disruption of these rhythms contributes to inflammation, obesity, and insulin resistance. Inflammasome activity: microbial metabolites activate the NLRP6 inflammasome, promoting IL-18 secretion and AMPs expression under circadian control of REV-ERBα
